MNXR203509: reaction in the MetaNetX namespace

Reaction: GDP + a 3-O-{alpha-Neu5Ac-(2->3)-beta-D-Gal-(1->4)-[alpha-L-Fuc-(1->3)]-beta-D-GlcNAc-(1->6)-[beta-D-Gal-(1->3)]-alpha-D-GalNAc}-L-threonyl-[protein] = GDP-beta-L-fucose + a 3-O-{alpha-Neu5Ac-(2->3)-beta-D-Gal-(1->4)-beta-D-GlcNAc-(1->6)-[beta-D-Gal-(1->3)]-alpha-D-GalNAc}-L-threonyl-[protein]
Not balanced or not checked.
Compounds:
- GDP (MNXM1103285; chebi:58189), C10H12N5O11P2, charge -3, SMILES NC1=NC2=C(N=CN2[C@@H]2O[C@H](COP(=O)([O-])OP(=O)([O-])[O-])[C@@H](O)[C@H]2O)C(=O)N1
- a 3-O-{alpha-Neu5Ac-(2->3)-beta-D-Gal-(1->4)-[alpha-L-Fuc-(1->3)]-beta-D-GlcNAc-(1->6)-[beta-D-Gal-(1->3)]-alpha-D-GalNAc}-L-threonyl-[protein] (MNXM1563498; rheaG:19818)
- GDP-beta-L-fucose (MNXM1364176; chebi:57273), C16H23N5O15P2, charge -2, SMILES C[C@@H]1O[C@H](OP(=O)([O-])OP(=O)([O-])OC[C@H]2O[C@@H](N3C=NC4=C3N=C(N)NC4=O)[C@H](O)[C@@H]2O)[C@@H](O)[C@H](O)[C@@H]1O
- a 3-O-{alpha-Neu5Ac-(2->3)-beta-D-Gal-(1->4)-beta-D-GlcNAc-(1->6)-[beta-D-Gal-(1->3)]-alpha-D-GalNAc}-L-threonyl-[protein] (MNXM1563497; rheaG:19816)

The same reaction in each source database:
- Rhea 82143: a 3-O-{alpha-Neu5Ac-(2->3)-beta-D-Gal-(1->4)-beta-D-GlcNAc-(1->6)-[beta-D-Gal-(1->3)]-alpha-D-GalNAc}-L-threonyl-[protein] + GDP-beta-L-fucose = a 3-O-{alpha-Neu5Ac-(2->3)-beta-D-Gal-(1->4)-[alpha-L-Fuc-(1->3)]-beta-D-GlcNAc-(1->6)-[beta-D-Gal-(1->3)]-alpha-D-GalNAc}-L-threonyl-[protein] + GDP + H(+)
